Defective homologous recombination repair (HRR) due to BRCA1 loss of function

Organism: Homo sapiens
Source: Reactome R-HSA-9701192

In addition to its role in DNA double-strand break (DSB) signaling, BRCA1 plays an important role in homologous recombination repair (HRR) of DSBs by directly promoting recruitment of PALB2 and indirectly BRCA2 to DSB repair sites. In addition, BRCA1 increases the speed and processivity of DNA end resection which consists of 5′–3′ nucleolytic degradation of DSBs (Cruz-Garcia et al. 2014). The direct BRCA1 interaction with PALB2 helps to fine-tune the localization of BRCA2 and RAD51 at DSBs (Zhang et al. 2009, Sy et al. 2009). PALB2 simultaneously interacts with RAD51, BRCA2 and RAD51AP1 (Modesti et al. 2007, Wiese et al. 2007, Buisson et al. 2010, Dray et al. 2010). PALB2 and RAD51AP1 synergistically stimulate RAD51 recombinase activity, thus enhancing RAD51-mediated strand exchange (branch migration) and promoting the formation of D-loop structures (synaptic complex assembly). A D-loop structure is formed when complementary duplex DNA (sister chromatid arm) is progressively invaded by the RAD51 nucleoprotein filament, with base pairing of the invading ssDNA and the complementary sister chromatid DNA strand (Sung et al. 2003).
The N-terminal region of BRCA1 contains the RING domain (residues 7-98), required for the heterodimerization of BRCA1 with BARD1. BRCA1:BARD1 heterodimer has E3 ubiquitin ligase activity which is important for DNA repair (Drost et al. 2011). Several missense mutations within the RING domain have been linked to increased risks of developing breast/ovarian cancers (Bouwman et al. 2013; Starita et al. 2018). BRCA1 mutant proteins impaired in BARD1 binding are annotated in the pathway "Defective DNA double strand break response due to BRCA1 loss of function".
The C-terminal region of BRCA1 which contains two coiled coil domains (residues 1397-1424) and two BRCT domains (residues 1642-1736 for BRCT 1; residues 1756-1855 for BRCT 2) is involved in PALB2 binding, with the second coiled coil domain being essential (Sy et al. 2009). Several cancer-associated BRCA1 missense mutants that affect the C-terminal region were shown to have reduced ability to bind PALB2 (Sy et al. 2009). In addition, many nonsense and frameshift mutations in BRCA1 reported in cancer result in truncated proteins that lack the PALB2-binding domain.
References, PMID: 19268590, 25310973, 12912992, 20871616, 17996711, 22172724, 19369211, 17996710, 20871615, 23867111, 30219179

Parent pathway: Diseases of DNA Double-Strand Break Repair

Steps:

Step 1. Defective D-loop formation mediated by PALB2, BRCA2 and RAD51 due to loss-of-function of BRCA1 in PALB2 binding
Failed reaction: it does not take place, and no products form. Normal inputs: Defective 3' overhanging ssDNA-DSBs:p-MRN:p-S1981,Ac-K3016-ATM:KAT5:BRCA1-C complex:EXO1,DNA2:BLM,WRN:p-S990,Ac-K1249-BRIP1:p-T309-RAD51:p-T3387-BRCA2:BCDX2 complex [nucleoplasm] + RAD51AP1 [nucleoplasm] + Sister Chromatid [chromosome] + PALB2 [nucleoplasm]
The following missense mutants of BRCA1, reported in cancer, contain mutations in the second coiled coil domain, essential for binding to PALB2 (residues 1397-1424). They have been shown to be impaired in their ability both to bind to PALB2 and to rescue the gene conversion defect associated with BRCA1 depletion:
BRCA1 M1400V (Sy et al. 2009: partial loss of function)
BRCA1 L1407P (Sy et al. 2009); this mutation has also been modelled in mice, recapitulating the human Fanconi anemia phenotype (Park et al. 2020)
BRCA1 M1411T (Sy et al. 2009).
BRCA1 single nucleotide variants located in splicing regulatory regions have the potential to disrupt mRNA splicing and generate frameshift or in-frame proteins lacking functional domains. In this sense, several BRCA1 splicing mutations have been identified in hereditary breast/ovarian cancer cases and predicted to produce non-functional proteins that would lack the coiled-coil and BRCT domains. All variants are derived from ClinVar database (Landrum et al. 2018) and have been classified as pathogenic by expert panels. Variants are listed below and annotated according to the reference transcript NM_007294, but their annotation at the protein level is currently outside the scope of Reactome database:
c.135-1G>T
c.212+1G>A
c.212+1G>T
c.302-1G>C
c.302-2del
c.441+2T>G
c.4097-1G>A
c.4097-2A>G
c.4185+2_4185+22delinsA
c.4357+1G>A
c.4357+1G>T
c.4358_4484del127
c.4484+1del
c.4485-1G>T
c.4675+1G>A
c.4676-1G>A
c.4987-1G>A
c.4987-2A>G
c.547+1G>T
c.547+2T>A
c.5074+1G>A
c.5074+1G>T
c.5074+2T>C
c.5152+1G>T
c.5153-1G>A
c.5153-1G>C
c.5155delG
c.5155dup
c.5277+1_5277+6del
c.5277+1G>A
c.5278-2del
c.5331_5332+1delinsCAACAT
c.5332+1G>A
c.5468-1G>A
Many nonsense and frameshift mutants of BRCA1 reported in cancer result in prematurely truncated proteins. These mutant proteins resemble the synthetic BRCA1 fragment consisting of amino acids 1-1314, which is unable to interact with PALB2 (Sy et al. 2009). These BRCA1 truncation mutants are likely impaired in some of the other steps of DNA double-strand break repair (DSBR) that precede PALB2 binding but their effect on DSBR has not been comprehensively tested.
The following functionally uncharacterized nonsense mutants of BRCA1 , derived from COSMIC database (Forbes et al. 2017), which are truncated before the amino acid position 1314, have been annotated as candidates:
BRCA1 Q94*
BRCA1 E111*
BRCA1 E116*
BRCA1 Q126*
BRCA1 E149*
BRCA1 Q169*
BRCA1 Q202*
BRCA1 Q210*
BRCA1 E272*
BRCA1 Q317*
BRCA1 W372*
BRCA1 R388*
BRCA1 L431*
BRCA1 S451*
BRCA1 E457*
BRCA1 K467*
BRCA1 L474*
BRCA1 E515*
BRCA1 K519*
BRCA1 G535*
BRCA1 Q541*
BRCA1 Q544*
BRCA1 E572*
BRCA1 E577*
BRCA1 E597*
BRCA1 E648*
BRCA1 Y655*
BRCA1 Q667*
BRCA1 E673*
BRCA1 E720*
BRCA1 E733*
BRCA1 Y777*
BRCA1 E787*
BRCA1 K800*
BRCA1 E836*
BRCA1 E842*
BRCA1 E848*
BRCA1 S864*
BRCA1 E881*
BRCA1 E904*
BRCA1 G911*
BRCA1 Q934*
BRCA1 K935*
BRCA1 S988*
BRCA1 E1004*
BRCA1 S1007*
BRCA1 S1009*
BRCA1 E1033*
BRCA1 K1037*
BRCA1 E1107*
BRCA1 E1112*
BRCA1 Q1144*
BRCA1 K1160*
BRCA1 E1167*
BRCA1 R1203*
BRCA1 E1210*
BRCA1 E1214*
BRCA1 Q1240*
BRCA1 E1250*
BRCA1 E1258*
BRCA1 L1276*
BRCA1 Q1281*
The following functionally uncharacterized frameshift mutants of BRCA1 , derived from COSMIC database (Forbes et al. 2017), which are truncated before the amino acid position 1314, have been annotated as candidates:
BRCA1 R71Kfs*10
BRCA1 E75Kfs*13
BRCA1 V83Cfs*2
BRCA1 E111Gfs*3
BRCA1 P115*
BRCA1 Q172Nfs*62
BRCA1 Q210Sfs*6
BRCA1 A224Gfs*4
BRCA1 S242Rfs*5
BRCA1 N287Qfs*6
BRCA1 L290Yfs*8
BRCA1 D295Tfs*3
BRCA1 K339Rfs*2
BRCA1 V340Gfs*6
BRCA1 W372Yfs*5
BRCA1 S426*
BRCA1 H437*
BRCA1 R446Sfs*9
BRCA1 E453Rfs*22
BRCA1 T464Pfs*11
BRCA1 L502Afs*2
BRCA1 A521Qfs*11
BRCA1 N555Ifs*17
BRCA1 N555Kfs*17
BRCA1 N567Pfs*16
BRCA1 K608Ifs*3
BRCA1 K654Sfs*47
BRCA1 Y655Vfs*18
BRCA1 L668Pfs*33
BRCA1 E686*
BRCA1 N714Kfs*4
BRCA1 P724Lfs*12
BRCA1 E729Rfs*10
BRCA1 K739Ifs*15
BRCA1 V757Ffs*8
BRCA1 G813Dfs*2
BRCA1 H816Qfs*3
BRCA1 G817Vfs*29
BRCA1 F869Vfs*35
BRCA1 A878Gfs*24
BRCA1 S886Cfs*16
BRCA1 K893Rfs*107
BRCA1 K894Tfs*8
BRCA1 P897Kfs*5
BRCA1 N909Kfs*6
BRCA1 G911Efs*89
BRCA1 T922Lfs*77
BRCA1 I925Nfs*13
BRCA1 G928Afs*72
BRCA1 G948Efs*52
BRCA1 I986Sfs*14
BRCA1 F989Lfs*10
BRCA1 F989Lfs*11
BRCA1 E1013Nfs*4
BRCA1 N1029Kfs*3
BRCA1 N1045*
BRCA1 K1079Nfs*2
BRCA1 L1086Dfs*2
BRCA1 E1112Dfs*5
BRCA1 E1115*
BRCA1 N1121Kfs*12
BRCA1 Y1127Sfs*6
BRCA1 C1146Lfs*8
BRCA1 D1156Cfs*2
BRCA1 V1176Ffs*34
BRCA1 K1183Rfs*4
BRCA1 R1188Efs*3
BRCA1 S1217Rfs*21
BRCA1 E1219Ffs*12
BRCA1 C1225Sfs*10
BRCA1 K1254Nfs*11
BRCA1 N1265Kfs*4
BRCA1 E1282Afs*26
BRCA1 H1284Tfs*23
BRCA1 E1288Kfs*19
Where:
  Defective 3' overhanging ssDNA-DSBs:p-MRN:p-S1981,Ac-K3016-ATM:KAT5:BRCA1-C complex:EXO1,DNA2:BLM,WRN:p-S990,Ac-K1249-BRIP1:p-T309-RAD51:p-T3387-BRCA2:BCDX2 complex = complex of Defective 3' overhanging ssDNA-DSBs:p-MRN:p-S1981,Ac-K3016-ATM:KAT5:BRCA1-C complex:EXO1,DNA2:BLM,WRN:p-S990,Ac-K1249-BRIP1:p-T309-RAD51:p-T3387-BRCA2, BCDX2 complex
  Defective 3' overhanging ssDNA-DSBs:p-MRN:p-S1981,Ac-K3016-ATM:KAT5:BRCA1-C complex:EXO1,DNA2:BLM,WRN:p-S990,Ac-K1249-BRIP1:p-T309-RAD51:p-T3387-BRCA2 = complex of p-S990,Ac-K1249-BRIP1, Defective BRCA1-C complex, 3' overhanging ssDNA-DSBs:p-MRN:p-S1981,Ac-K3016-ATM:KAT5, EXO1,DNA2:BLM,WRN, SEM1:p-T3387-BRCA2:p-T309-RAD51 complex
  p-S990,Ac-K1249-BRIP1: with O-phospho-L-serine at 990, N6-acetyl-L-lysine at 1249
  Defective BRCA1-C complex = complex of Defective p-5S-BRCA1:p-2T-BARD1, p-S327,T847,T859-RBBP8 homotetramer
  Defective p-5S-BRCA1:p-2T-BARD1 = complex of BRCA1 mutants (PALB2 binding), p-T714,T734-BARD1
  BRCA1 mutants (PALB2 binding) = any of BRCA1 M1400V, BRCA1 L1407P, BRCA1 M1411T, BRCA1 E1004*, BRCA1 E1033*, BRCA1 E1107*, BRCA1 E111*, BRCA1 E1112*, BRCA1 E116*, BRCA1 E1167*, BRCA1 E1210*, BRCA1 E1214*, BRCA1 E1250*, BRCA1 E1258*, BRCA1 E149*, BRCA1 E272*, BRCA1 E457*, BRCA1 E515*, BRCA1 E572*, BRCA1 E577*, BRCA1 E597*, BRCA1 E648*, BRCA1 E673*, BRCA1 E720*, BRCA1 E733*, BRCA1 E787*, BRCA1 E836*, BRCA1 E842*, BRCA1 E848*, BRCA1 E881*, BRCA1 E904*, BRCA1 G535*, BRCA1 G911*, BRCA1 K1037*, BRCA1 K1160*, BRCA1 K467*, BRCA1 K519*, BRCA1 K800*, BRCA1 K935*, BRCA1 L1276*, BRCA1 L431*, BRCA1 L474*, BRCA1 Q1144*, BRCA1 Q1240*, BRCA1 Q126*, BRCA1 Q1281*, BRCA1 Q169*, BRCA1 Q202*, BRCA1 Q210*, BRCA1 Q317*, BRCA1 Q541*, BRCA1 Q544*, BRCA1 Q667*, BRCA1 Q934*, BRCA1 Q94*, BRCA1 R1203*, BRCA1 R388*, BRCA1 S1007*, BRCA1 S1009*, BRCA1 S451*, BRCA1 S864*, BRCA1 S988*, BRCA1 W372*, BRCA1 Y655*, BRCA1 Y777*, BRCA1 A224Gfs*4, BRCA1 A521Qfs*11, BRCA1 A878Gfs*24, BRCA1 C1146Lfs*8, BRCA1 C1225Sfs*10, BRCA1 D1156Cfs*2, BRCA1 D295Tfs*3, BRCA1 E1013Nfs*4, BRCA1 E1112Dfs*5, BRCA1 E1115*, BRCA1 E111Gfs*3, BRCA1 E1282Afs*26, BRCA1 E1288Kfs*19, BRCA1 E453Rfs*22, BRCA1 E686*, BRCA1 E729Rfs*10, BRCA1 E75Kfs*13, BRCA1 F869Vfs*35, BRCA1 F989Lfs*10, BRCA1 F989Lfs*11, BRCA1 G813Dfs*2, BRCA1 G817Vfs*29, BRCA1 G911Efs*89, BRCA1 G928Afs*72, BRCA1 G948Efs*52, BRCA1 H1284Tfs*23, BRCA1 H437*, BRCA1 H816Qfs*3, BRCA1 I925Nfs*13, BRCA1 I986Sfs*14, BRCA1 K1079Nfs*2, BRCA1 K1183Rfs*4, BRCA1 K1254Nfs*11, BRCA1 K339Rfs*2, BRCA1 K608Ifs*3, BRCA1 K654Sfs*47, BRCA1 K739Ifs*15, BRCA1 K893Rfs*107, BRCA1 K894Tfs*8, BRCA1 L1086Dfs*2, BRCA1 L290Yfs*8, BRCA1 L502Afs*2, BRCA1 L668Pfs*33, BRCA1 N1029Kfs*3, BRCA1 N1045*, BRCA1 N1121Kfs*12, BRCA1 N1265Kfs*4, BRCA1 N287Qfs*6, BRCA1 N714Kfs*4, BRCA1 P115*, BRCA1 Q172Nfs*62, BRCA1 R1188Efs*3, BRCA1 R446Sfs*9, BRCA1 N555Ifs*17, BRCA1 N555Kfs*17, BRCA1 N567Pfs*16, BRCA1 N909Kfs*6, BRCA1 P724Lfs*12, BRCA1 P897Kfs*5, BRCA1 Q210Sfs*6, BRCA1 R71Kfs*10, BRCA1 S1217Rfs*21, BRCA1 S242Rfs*5, BRCA1 T922Lfs*77, BRCA1 V1176Ffs*34, BRCA1 Y1127Sfs*6, BRCA1 S426*, BRCA1 S886Cfs*16, BRCA1 T464Pfs*11, BRCA1 V340Gfs*6, BRCA1 V757Ffs*8, BRCA1 V83Cfs*2, BRCA1 W372Yfs*5, BRCA1 Y655Vfs*18
  BRCA1 A224Gfs*4: with Replacement of residues 224 to 226 by GCL
  BRCA1 A521Qfs*11: with Replacement of residues 521 to 530 by QIWQFKRLLK
  BRCA1 A878Gfs*24: with Replacement of residues 878 to 900 by GRGMCNILCPLWVLKETKSKSHF
  BRCA1 C1146Lfs*8: with Replacement of residues 1146 to 1152 by LRHLMTC
  BRCA1 C1225Sfs*10: with Replacement of residues 1225 to 1233 by SLLPTLVIW
  BRCA1 D1156Cfs*2: with Replacement of residues 1156 to 1156 by C
  BRCA1 D295Tfs*3: with Replacement of residues 295 to 296 by TE
  BRCA1 E1013Nfs*4: with Replacement of residues 1013 to 1015 by NGK
  BRCA1 E1112Dfs*5: with Replacement of residues 1112 to 1115 by DMKK
  BRCA1 E111Gfs*3: with Replacement of residues 111 to 112 by GK
  BRCA1 E1282Afs*26: with Replacement of residues 1282 to 1306 by ANITLVRKQNVLLACFLHSAVNWKT
  BRCA1 E1288Kfs*19: with Replacement of residues 1288 to 1305 by KQNVLLACFLHSAVNWKT
  BRCA1 E453Rfs*22: with Replacement of residues 453 to 473 by RVILKTKYLGKPIGRRQASPT
  BRCA1 E729Rfs*10: with Replacement of residues 729 to 737 by RKRRETRNS
  BRCA1 E75Kfs*13: with Replacement of residues 75 to 86 by KVRDLVNLLKSY
  BRCA1 F869Vfs*35: with Replacement of residues 869 to 902 by VICSVFKSRKCRRGMCNILCPLWVLKETKSKSHF
  BRCA1 F989Lfs*10: with Replacement of residues 989 to 997 by LKLNVRKIC
  BRCA1 F989Lfs*11: with Replacement of residues 989 to 998 by LIPQIPHSHY
  BRCA1 G813Dfs*2: with Replacement of residues 813 to 813 by D
  BRCA1 G817Vfs*29: with Replacement of residues 817 to 844 by VVPKIIEMTQKALSIHWDMKLTTVGKQA
  BRCA1 G911Efs*89: with Replacement of residues 911 to 998 by ERMSLISSLYRQLISLQAFLWLVRKISQLIMPNVVSKEALGFVYHLSSEATKLDSLLQINMDFYKTHIVYHHFFPSSHLLKLNVRKIC
  BRCA1 G928Afs*72: with Replacement of residues 928 to 998 by AFLWLVRKISQLIMPNVVSKEALGFVYHLSSEATKLDSLLQINMDFYKTHIVYHHFFPSSHLLKLNVRKIC
  BRCA1 G948Efs*52: with Replacement of residues 948 to 998 by EALGFVYHLSSEATKLDSLLQINMDFYKTHIVYHHFFPSSHLLKLNVRKIC
  BRCA1 H1284Tfs*23: with Replacement of residues 1284 to 1305 by TLVRKQNVLLACFLHSAVNWKT
  BRCA1 H816Qfs*3: with Replacement of residues 816 to 817 by QR
  BRCA1 I925Nfs*13: with Replacement of residues 925 to 936 by NHCRLSCGWSER
  BRCA1 I986Sfs*14: with Replacement of residues 986 to 998 by SSHLLKLNVRKIC
  BRCA1 K1079Nfs*2: with Replacement of residues 1079 to 1079 by N
  BRCA1 K1183Rfs*4: with Replacement of residues 1183 to 1185 by RRA
  BRCA1 K1254Nfs*11: with Replacement of residues 1254 to 1263 by NRGEFIIIEE
  BRCA1 K339Rfs*2: with Replacement of residues 339 to 339 by R
  BRCA1 K608Ifs*3: with Replacement of residues 608 to 609 by IG
  BRCA1 K654Sfs*47: with Replacement of residues 654 to 699 by STTKCQSGTAETYNSWKVKNLQLEPRRVTSQMNRQVKDMTAILSQS
  BRCA1 K739Ifs*15: with Replacement of residues 739 to 752 by IKCLIMLKTPKISC
  BRCA1 K893Rfs*107: with Replacement of residues 893 to 998 by RNKVQKSLLNVNKRKKIKERMSLISSLYRQLISLQAFLWLVRKISQLIMPNVVSKEALGFVYHLSSEATKLDSLLQINMDFYKTHIVYHHFFPSSHLLKLNVRKIC
  BRCA1 K894Tfs*8: with Replacement of residues 894 to 900 by TKSKSHF
  BRCA1 L1086Dfs*2: with Replacement of residues 1086 to 1086 by D
  BRCA1 L290Yfs*8: with Replacement of residues 290 to 296 by YYSLKTE
  BRCA1 L502Afs*2: with Replacement of residues 502 to 502 by A
  BRCA1 L668Pfs*33: with Replacement of residues 668 to 699 by PWKVKNLQLEPRRVTSQMNRQVKDMTAILSQS
  BRCA1 N1029Kfs*3: with Replacement of residues 1029 to 1030 by KH
  BRCA1 N1121Kfs*12: with Replacement of residues 1121 to 1131 by KYRFLSISDFR
  BRCA1 N1265Kfs*4: with Replacement of residues 1265 to 1267 by KIA
  BRCA1 N287Qfs*6: with Replacement of residues 287 to 291 by QFITH
  BRCA1 N714Kfs*4: with Replacement of residues 714 to 716 by KYQ
  BRCA1 Q172Nfs*62: with Replacement of residues 172 to 232 by NLKRRLSTLNWDLILLKIPLIRQLIAVWEIKNCYKSPLKEPGMKSVWILQKRLLVNFLRRM
  BRCA1 R1188Efs*3: with Replacement of residues 1188 to 1189 by ES
  BRCA1 R446Sfs*9: with Replacement of residues 446 to 453 by SSLQISRE
  BRCA1 N555Ifs*17: with Replacement of residues 555 to 570 by IKQKVILFRMRKILTQ
  BRCA1 N555Kfs*17: with Replacement of residues 555 to 570 by KKQKVILFRMRKILTQ
  BRCA1 N567Pfs*16: with Replacement of residues 567 to 581 by PNRITRKRICFQNES
  BRCA1 N909Kfs*6: with Replacement of residues 909 to 913 by KSRKE
  BRCA1 P724Lfs*12: with Replacement of residues 724 to 734 by LAFQEKKKKRN
  BRCA1 P897Kfs*5: with Replacement of residues 897 to 900 by KSHF
  BRCA1 Q210Sfs*6: with Replacement of residues 210 to 214 by SRNQG
  BRCA1 R71Kfs*10: with Replacement of residues 71 to 79 by KEPTRKYEI
  BRCA1 S1217Rfs*21: with Replacement of residues 1217 to 1236 by RTYLVRMKSFPASNTCYLVK
  BRCA1 S242Rfs*5: with Replacement of residues 242 to 245 by RIMI
  BRCA1 T922Lfs*77: with Replacement of residues 922 to 997 by LISLQAFLWLVRKISQLIMPNVVSKEALGFVYHLSSEATKLDSLLQINMDFYKTHIVYHHFFPSSHLLKLNVRKIC
  BRCA1 V1176Ffs*34: with Replacement of residues 1176 to 1208 by FLAKASRKESLAGVLALSPIHIWLRVTEEGPRN
  BRCA1 Y1127Sfs*6: with Replacement of residues 1127 to 1131 by SAYGK
  BRCA1 S886Cfs*16: with Replacement of residues 886 to 900 by CPLWVLKETKSKSHF
  BRCA1 T464Pfs*11: with Replacement of residues 464 to 473 by PIGRRQASPT
  BRCA1 V340Gfs*6: with Replacement of residues 340 to 344 by GRSEC
  BRCA1 V757Ffs*8: with Replacement of residues 757 to 763 by FCKLKDL
  BRCA1 V83Cfs*2: with Replacement of residues 83 to 83 by C
  BRCA1 W372Yfs*5: with Replacement of residues 372 to 375 by YNTK
  BRCA1 Y655Vfs*18: with Replacement of residues 655 to 671 by VQPNASQAQQKPTTHGR
  p-T714,T734-BARD1: with O-phospho-L-threonine at 714, O-phospho-L-threonine at 734
  p-S327,T847,T859-RBBP8 homotetramer = complex of 4 p-S327,T847,T859-RBBP8
  p-S327,T847,T859-RBBP8: with O-phospho-L-serine at 327, O-phospho-L-threonine at 847, O-phospho-L-threonine at 859
  3' overhanging ssDNA-DSBs:p-MRN:p-S1981,Ac-K3016-ATM:KAT5 = complex of KAT5, 3' overhanging ssDNA-DSBs:p-MRN, p-S1981,Ac-K3016-ATM
  3' overhanging ssDNA-DSBs:p-MRN = complex of 3' overhanging DNA at resected DSB ends, p-MRN
  p-MRN = complex of MRE11A, p-S343-NBN, RAD50
  p-S343-NBN: with O-phospho-L-serine at 343
  p-S1981,Ac-K3016-ATM: with O-phospho-L-serine at 1981, N6-acetyl-L-lysine at 3016
  EXO1,DNA2:BLM,WRN = any of DNA2:BLM:TOP3A:RMI1:RMI2, EXO1:BLM,WRN, DNA2:WRN
  DNA2:BLM:TOP3A:RMI1:RMI2 = complex of dna2 endonuclease, BTRR complex
  BTRR complex = complex of BLM, RMI2, TOP3A, RMI1
  EXO1:BLM,WRN = complex of BLM,WRN, EXO1
  BLM,WRN = any of BLM, WRN
  DNA2:WRN = complex of dna2 endonuclease, WRN
  SEM1:p-T3387-BRCA2:p-T309-RAD51 complex = complex of p-T3387-BRCA2:SEM1, 6 p-T309-RAD51
  p-T3387-BRCA2:SEM1 = complex of p-T3387-BRCA2, SEM1
  p-T3387-BRCA2: with O-phospho-L-threonine at 3387
  p-T309-RAD51: with O-phospho-L-threonine at 309
  BCDX2 complex = complex of RAD51D, XRCC2, RAD51C, RAD51B
References, PMID: 27899578, 32732220, 19369211, 29165669

Members (25): ATM, BARD1, BLM, BRCA1, BRCA2, BRIP1, DNA2, EXO1, KAT5, MRE11, NBN, PALB2, RAD50, RAD51, RAD51AP1, RAD51B, RAD51C, RAD51D, RBBP8, RMI1, RMI2, SEM1, TOP3A, WRN, XRCC2